Type: inorganic

Targets:
- glycine receptor α1 subunit [GLRA1] (allosteric modulator, inhibition, non-selective; pIC50 4.8-5.4; human; endogenous; not affected by β subunit co-expression)
- glycine receptor α2 subunit [GLRA2] (allosteric modulator, inhibition, non-selective; pIC50 4.8; human; endogenous)
- glycine receptor α3 subunit [GLRA3] (allosteric modulator, inhibition, non-selective; pIC50 5.0; human; endogenous)
- TRPA1 [TRPA1] (activator, activation, selective; pEC50 5.9; human; PMID 19416844, 23448290)
- TRPA1 [Trpa1] (activator, activation, selective; pEC50 6.2; mouse; PMID 19416844, 23448290)
- ZAC [ZACN] (agonist; pEC50 5.4; human; PMID 26872532)

Ligand: Cu2+